Prostaglandin F1alpha (cpd03891) in ModelSEED biochemistry

formula C20H35O5, charge -1, mass 355.0; SMILES CCCCC[C@H](O)/C=C/[C@@H]1[C@@H](CCCCCCC(=O)[O-])[C@@H](O)C[C@H]1O; InChIKey DZUXGQBLFALXCR-CDIPTNKSSA-M

Synonyms: (13E,15S)-9a,11a,15-trihydroxyprost-13-en-1-oate; (13E,15S)-9alpha,11alpha-9,11,15-Trihydroxyprost-13-en-1-oic acid; (13E,15S)-9alpha,11alpha-9,11,15-trihydroxyprost-13-en-1-oate; PGF 1-alpha

KEGG C06475; MetaCyc CPD-24634

Formed in:
- Red-Thioredoxin + prostaglandin H1 <=> Prostaglandin F1alpha + Ox-Thioredoxin (rxn57507)
Consumed in:
- NAD + Prostaglandin F1alpha <=> NADH + H+ + 15-oxoprostaglandin F1alpha (rxn58660)